Reaction: (Z)-1-(glutathion-S-yl)-N-hydroxy-omega-(methylsulfanyl)pentan-1-imine (MNXM10338) + an oxidized flavin (MNXM729100) + 2 H2O (WATER) = (E)-5-(methylsulfanyl)pentanal oxime (MNXM3510) + glutathione (MNXM490899) + a reduced flavin (MNXM728238) + O2 (MNXM735438)
Not balanced or not checked.

The same reaction in each source database:
- MetaCyc: (E)-5-(methylsulfanyl)pentanal oxime + dioxygen + a reduced [NADPH-hemoprotein reductase] + glutathione => (Z)-1-(glutathion-S-yl)-N-hydroxy-omega-(methylsulfanyl)pentan-1-imine + an oxidized [NADPH-hemoprotein reductase] + 2 H2O

Names: (methylsulfanyl)alkanaldoxime N-monooxygenase
EC numbers: 1.14.14.43 ((methylsulfanyl)alkanaldoxime N-monooxygenase)
Source identifiers: MetaCyc RXN-18165
MetaNetX MNXR121457
